Causal activity model. Organism: Danio rerio.

1. activity of dcc [mutant phenotype: PMID 24553931]
   is causally upstream of or within, positive effect (+) step 2 (commissural neuron axon guidance) [mutant phenotype: PMID 24553931]
2. commissural neuron axon guidance
   occurs in: hindbrain interneuron [PMID 24553931]

Gene products: dcc

Model: ZDB-PUB-190620-11